Organism: Escherichia coli K-12 MG1655
Source: EcoCyc 27.1

Steps:
1. H2O + selenide + ATP => phosphate + selenophosphate + AMP (EC 2.7.9.3)
   enzyme: selenide, water dikinase, encoded by selD (b1764); cofactors: K+, Mg2+; inhibited by Zn2+, AMP (competitive); Km selenide 20 µM, selenide 7.3 µM, ATP 900 µM; evidence: experimental, PMID 9288401, 1606960, 1527085, 8262938, 8144648, 8041789, 9169026, 9482859
2. a tRNAsec + L-serine + ATP => L-seryl-tRNAsec + diphosphate + AMP (EC 6.1.1.11)
   enzyme: L-serine:tRNASec ligase (AMP-forming), encoded by serS (b0893); Km a tRNAsec 11.2 µM; evidence: experimental, PMID 2963963, 1939093
3. selenophosphate + L-seryl-tRNAsec => phosphate + L-selenocysteinyl-tRNAsec (EC 2.9.1.1)
   enzyme: selenocysteine synthase, encoded by selA (b3591); cofactors: pyridoxal 5'-phosphate; inhibited by cyanide, borohydride; Km selenophosphate 0.3 µM; kcat selenophosphate 0.0217 /s, selenophosphate 0.0216667 /s; evidence: experimental, PMID 2007584, 1839607, 9688279
   follows step 1

Genes (4): selD, serS, selA, selC

Pathway name: L-selenocysteine biosynthesis I (bacteria)

Identifier: PWY0-901
Pathway class: Selenocysteine Biosynthesis
Evidence: experimental

Summary:
Selenocysteine has been called the 21st amino acid. It is an essential constituent of three proteins in E. coli: the formate dehydrogenases FDH-O, FDH-N, and FDH-H; each of them contains one selenocysteine residue. The biosynthesis of selenocysteine is unique among amino acid biosyntheses because its defining step occurs while attached to a tRNA molecule. The tRNA molecule, tRNAsec, serves only to insert selenocysteine into these proteins. tRNAsec has an anticodon that recognizes the stop codon UGA; it also has properties that allow it to be charged with serine by the serS-encoded seryl-tRNA synthetase. But it cannot insert serine at an UGA codon. Only after it has been converted to selenocysteyl-tRNAsec by the action of selenocysteine synthetase can it recognize certain UGAs as sense codons and insert selenocysteine there. Recognition of UGA as a sense codon and insertion of selenocysteine depends on adjacent sequences in mRNA termed SECIS (selenocysteine insertion sequence) and a special elongation factor termed SELB, the product of selB, which acts in place of EF-Tu in this special case.

Selenophosphate donates selenium to seryl-tRNAsec thereby converting it to selenocysteyl-tRNAsec. The physiological source of its selenium, shown here as selenide, is not known for certain. Selenite and selenate are transported by the sulfate transporter [PMID 3897189]. Their reduction in vivo to selenide may follow the sulfate reduction path [PMID 9325431, 9850565]. It has also been suggested that selenium is mobilised from free selenocysteine in vivo by the action of L-cysteine desulfurase SufS [PMID 10829016, 11889101, 15653770].

Review: Boeck, A and M. Thanbichler, Selenocysteine. EcoSal, Module 3.6.1.1
